Organism: Vipera renardi
EC: 3.1.1.4
Specific function: Snake venom phospholipase A2 that may have a strong anticoagulant activity (PubMed:21185324). Is able to suppress the acetylcholine (ACh)-evoked current mediated by alpha-7-similar nAChRs in L.stagnalis neurons (IC(50)=10.5 uM) and to compete with alpha-bungarotoxin for binding to muscle- and alpha-7 neuronal nAChR types, as well as to AChBPs (PubMed:25522251). In inhibition of alpha-bungarotoxin binding, this toxin is mostly active against T.californica nAChR (IC(50)=0.26 uM), it is moderately active against human alpha-7 nAChR (IC(50)=14 uM), and is not active against L.stagnalis and A.californica AChBP (IC(50)>30 uM) (PubMed:25522251).
Domains: Phospholip_A2_1 (PF00068)

Associated metabolites
alpha-Bungarotoxin

Gene Ontology
Biological process: phospholipid metabolic process; lipid catabolic process; arachidonic acid secretion
Cellular component: extracellular region
Molecular function: calcium ion binding; phospholipase A2 activity; toxin activity; phospholipase A2 activity (consuming 1,2-dipalmitoylphosphatidylcholine); phospholipase A2 activity consuming 1,2-dioleoylphosphatidylethanolamine)

References
PMID 21185324, PMID 25522251

Protein: Basic phospholipase A2 vurtoxin (UniProt F8QN54, HMDBP12431); also called svPLA2, Phosphatidylcholine 2-acylhydrolase